Organism: Escherichia coli O45:K1 (strain S88 / ExPEC)

Sub-pathway: D-ribose 5-phosphate from D-ribulose 5-phosphate (non-oxidative stage)
Step 1 of 1: Ribose-5-phosphate isomerase A, gene rpiA (ECS88_3193), UniProt B7MM99, EC 5.3.1.6
  aldehydo-D-ribose 5-phosphate = D-ribulose 5-phosphate [RHEA:14657]
  Function: Catalyzes the reversible conversion of ribose-5-phosphate to ribulose 5-phosphate.
  Evidence for the pathway: by sequence model

Sub-pathway: D-ribulose 5-phosphate from D-glucose 6-phosphate (oxidative stage)
Step 2 of 3: 6-phosphogluconolactonase, gene pgl (ECS88_0783), UniProt B7MGM4, EC 3.1.1.31
  6-phospho-D-glucono-1,5-lactone + H2O = 6-phospho-D-gluconate + H(+) [RHEA:12556]
  Evidence for the pathway: by sequence model

Pathway: pentose phosphate pathway (carbohydrate degradation) in Escherichia coli O45:K1 (strain S88 / ExPEC).
